Relations of Homo sapiens PGA3 in Comparative Toxicogenomics Database, through Pathway Commons

PGA3 is affected by (+)-catechin [PMID 24763279]; aflatoxin B1 [PMID 30157460]; lead(0) [PMID 22313790]; quercitrin [PMID 25193878]; triclosan [PMID 30510588]; valproic acid [PMID 29154799].